[protein]-C-terminal L--amino acid (cpd43158) in ModelSEED biochemistry

Formed in:
- H2O + [protein]-C-terminal L-amino acid-glycyl-phosphatidylethanolamide <=> 1,2-diacyl-sn-glycero-3-phosphoethanolamine-N-glycine + [protein]-C-terminal L--amino acid (rxn56370)
- H2O + [protein]-C-terminal L-amino acid-glycyl-phosphatidylserine <=> 1,2-diacyl-sn-glycero-3-phospho-L-serine-N-glycine + [protein]-C-terminal L--amino acid (rxn56424)